RPF2P1 (Homo sapiens): relations recorded in Comparative Toxicogenomics Database

RPF2P1 is affected by copper(II) sulfate [PMID 19549813].